Pathway figure: Amino acid metabolism pathways
Paper: Assessment of the dietary amino acid profiles and the relative biomarkers for amino acid balance in the low-protein diets for broiler chickens. Bin Wang, et al. J Anim Sci Biotechnol. 2024;15(NA). PMC11562705, F1
Possible Homo sapiens genes, matched automatically to the figure's text: EIF4EBP1, RPS6KB1, GOT1, SLC17A5, GPT, GLUD1, UGDH, H6PD, CRYL1, ACACA, BMS1, ACACB, PC, G6PC1, FAS, FASN, HMGA1

Caption: Amino acid metabolism pathways. AST: aspartate aminotransferase; ALT: alanine aminotransferase; TG: Triglyceride; ACC: Acetyl CoA carboxylase; FAS: Fatty acid synthase; GLU: Blood glucose; G6PC: Glucose-6-phosphatase; PC: Pyruvate carboxylase; TC: Cholesterol; HMGR: HMG CoA reductase; XOD: Xanthine oxidase; BUN: Urea nitrogen; UA: Uric acid; S6K1: The 70-kDa ribosomal protein S6 kinase; 4EBP1: Eukaryotic translation initiation factor 4E-binding protein-1
